Candidate Homo sapiens genes, from OCR of the figure and alias matching: AKT3, MAPK3, MAPK1, PTEN, AKT1, AKT2

Caption: In E12.5 lung, Pten positively regulates ERK and AKT phosphorylation. The Pten-ERK pathway controls airway branching via regulation of epithelial cell migration, without measurable alterations in cell proliferation. The Pten-AKT pathway does not appear to affect epithelial cell migration.
Paper: PTEN Regulates Lung Endodermal Morphogenesis through MEK/ERK Pathway. Yiming Xing, et al. Dev Biol. ;408(1):56-65. PMC4688060, F8
Pathway figure: PTEN Regulates Lung Endodermal Morphogenesis through MEK/ERK Pathway
